Pathway figure: Inhibition of glycogen phosphorylation induces changes in cellular proteome and signaling pathways in MIA pancreatic cancer cells
Paper: Inhibition of glycogen phosphorylation induces changes in cellular proteome and signaling pathways in MIA pancreatic cancer cells. Danjun Ma, et al. Pancreas. ;41(3):397-408. PMC3306546, F6

Caption: This schema shows the interconnected network of the key metabolic and signaling pathways, including glycolysis, oxidative phosphorylation, the pentose phosphate pathway, and critical cell signaling pathways. Biological macromolecular synthesis can be influenced by these key metabolic and signaling pathways. The critical metabolic and signaling pathways are labeled in blue with boxes. The up-regulated proteins are shown in red and down-regulated proteins are in green
